Relations of Homo sapiens DNAJC5G in Comparative Toxicogenomics Database, through Pathway Commons
Gene-to-gene relations here were derived automatically, often by joining two papers through a shared chemical. They need not mean that one gene acts on the other.

DNAJC5G is affected by CGP 52608 [PMID 28238834]; aflatoxin B1 [PMID 27153756]; benzo[a]pyrene [PMID 27901495]; bisphenol A [PMID 31601247]; clothianidin [PMID 31626844]; valproic acid [PMID 29154799].
DNAJC5G is in a complex with RORA.